Text mining of the figure suggests these Homo sapiens genes: COMP, SMAD4, SKP2, MED1, BUB3, BUB1, PI3, PCNA, CDK7, CDK2, E2F1, DBF4, MDM2, MYT1

Caption: Targets of overexpressed (a) and downregulated (b) microRNAs (N1 versus N0) among genes participating cell cycle progression and regulation (KEGG pathway hsa04110 – cell cycle). Each rectangle corresponds to a single KEGG node, which can be represented either by one or several genes. The numbers of microRNAs between the genes comprising a single KEGG node are averaged (e.g. value for “Smad2,3” node is averaged between two genes, SMAD2 and SMAD3)
Paper: miRNAs expression signature potentially associated with lymphatic dissemination in locally advanced prostate cancer. Elena A. Pudova, et al. BMC Med Genomics. 2020;13(Suppl 8):129. PMC7500008, F2
Pathway figure: Targets of overexpressed (a) and downregulated (b) microRNAs (N1 versus N0) among genes participating cell cycle progression and regulation (KEGG pathway hsa04110 – cell cycle)
